Possible Homo sapiens genes, matched automatically to the figure's text: MST1, LATS2, LATS1, PPM1A, TEAD1, TEAD4, TEAD2, TEAD3, SPP1, LPAR3, AXL

Caption: Central role of the dysregulated Hippo‐YAP pathway in the pathogenesis of HAPH. In HAPH, the Hippo pathway kinase LATS1/2 is inactivated, leading to the accumulation and nuclear translocation of the co‐activator YAP in pulmonary vascular cells. Activated YAP drives a pro‐remodelling programme by transcriptionally upregulating key factors like BIRC5T, SPP1, CTGF, AXL, Cyr61, while suppressing pro‐apoptotic signals. Inhibition of this axis reverses vascular remodelling in experimental models, highlighting its potential as a target
Paper: Cellular Signalling Networks in High Altitude Pulmonary Hypertension: From Canonical Pathways to Emerging Targets. Sheng Ding, et al. Cell Prolif. 2026 Apr;59(4). PMC13052123, F7
Pathway figure: Central role of the dysregulated Hippo‐YAP pathway in the pathogenesis of HAPH
